SLC2A4: innate immunity interactions
Curated in InnateDB. Organism: Homo sapiens.

- Complex of 3 interactors (physical association). pull down, PMID 17664335
- SLC2A4 physically interacts with ACAP1 (physical interaction). pull down, PMID 17664335